Curated chemical-gene interactions, Comparative Toxicogenomics Database
Organism: Homo sapiens

The compound analog results in decreased activity of protein:
- CA1, CA2 (PMID 19231207)

The compound results in decreased activity of protein:
- CA2 (PMID 19231207)

Interactions in context:
- the compound inhibits the reaction [IYD protein results in increased metabolism of Monoiodotyrosine] (PMID 33352258)

Compound: 2,6-di-tert-butylphenol (MeSH C035407)
